EC 7.3.2.1: ABC-type phosphate transporter (BRENDA) (part 2 of 4)

Ghoshal, A.; Mukhopadhyay, S.; Demine, R.; Forgber, M.; Jarmalavicius, S.; Saha, B.; Sundar, S.; Walden, P.; Mandal, C.; Mandal, C. Detection and characterization of a sialoglycosylated bacterial ABC-type phosphate transporter protein from patients with visceral leishmaniasis (2009), Glycoconj. J., 26, 675-689.
Organisms: Pseudomonas aeruginosa
Cofactors: ATP
Localisation: periplasm
Post-translational modification: glycoprotein (the periplasmic domain GP-56 is N-and O-glycosylated, identification of 6 predicted N-glycosylation sites and two predicted O-glycosylation sites, Thr273 and Thr306, overview)
Subunits: x * 56000, SDS-PAGE; three-dimensional structure homology modelling using the periplasmic domain GP-56, overview
Molecular weight: 56000 Da (x * 56000, SDS-PAGE)
pH range: 3.5-10
Names used: ABC-type phosphate transporter

Pavon, L.R.; Lundh, F.; Lundin, B.; Mishra, A.; Persson, B.L.; Spetea, C. Arabidopsis ANTR1 is a thylakoid Na+-dependent phosphate transporter: functional characterization in Escherichia coli (2008), J. Biol. Chem., 283, 13520-13527.
Organisms: Arabidopsis thaliana
Protein: ANTR1 (O82390) (full-length enzyme; cv. Columbia)
Natural substrates and products: ATP + H2O + phosphate/out -> ADP + phosphate + phosphate/in (ANTR1 functions as a Na+-dependent phosphate transporter)
Substrates and products: ATP + H2O + phosphate/out -> ADP + phosphate + phosphate/in (phosphate is the preferred substrate)
Cofactors: ATP
Metals and ions: K+ (stimulates 5fold); Na+ (required only at pH higher than 5.5, stimulates 15fold)
Inhibitors (-): D-glucose 6-phosphate (37.5% inhibition at 2.5 mM); diphosphate (26% inhibition at 2.5 mM); glutamate (56% inhibition at 2.5 mM); Li+ (indirect inhibition); methylphosphonate (79% inhibition at 2.5 mM); phosphate (substrate inhibition, 85.5% inhibition at 2.5 mM); sulfate (21% inhibition at 2.5 mM); vanadate (26% inhibition at 2.5 mM)
KM: 0.0787 mM for phosphate (pH 6.5, 25°C)
Localisation: chloroplast (the enzyme contains a putative chloroplast transit peptide with a cleavage site between amino acids 59-60); thylakoid membrane
Source tissue: flower bud (high expression level); leaf (high expression in mature leaves, lower expression in senescent leaves); no expression of ANTR1 in roots
Subunits: x * 45000, about, thylakoid membrane enzyme, SDS-PAGE, x * 56500, unprocessed enzyme containing the chloroplast transit peptide, SDS-PAGE, x * 50700, processed enzyme without transit peptide, SDS-PAGE
Molecular weight: 45000 Da (x * 45000, about, thylakoid membrane enzyme, SDS-PAGE, x * 56500, unprocessed enzyme containing the chloroplast transit peptide, SDS-PAGE, x * 50700, processed enzyme without transit peptide, SDS-PAGE); 50700 Da (x * 45000, about, thylakoid membrane enzyme, SDS-PAGE, x * 56500, unprocessed enzyme containing the chloroplast transit peptide, SDS-PAGE, x * 50700, processed enzyme without transit peptide, SDS-PAGE); 56500 Da (x * 45000, about, thylakoid membrane enzyme, SDS-PAGE, x * 56500, unprocessed enzyme containing the chloroplast transit peptide, SDS-PAGE, x * 50700, processed enzyme without transit peptide, SDS-PAGE)
pH optimum: 5.5
pH range: 5.5-8.5
Temperature optimum: 25 °C (assay at)
Cloning: DNA and amino acid sequence determination and analysis, expression analysis, functional overexpression of the enzyme as His6-Xpress-ANTR1-FLAG fusion protein in Escherichia coli, the recombinantly expressed Arabidopsis ANTR1 facilitates Na+-dependent phosphate transport into Escherichia coli
Purification: native enzyme partially by preparation of chloroplasts and thylakoid membranes
Names used: anion transporter 1; ANTR1; Na+-dependent inorganic phosphate transporter; Na+-dependent Pi transporter

O'May, G.A.; Jacobsen, S.M.; Longwell, M.; Stoodley, P.; Mobley, H.L.; Shirtliff, M.E. The high-affinity phosphate transporter Pst in Proteus mirabilis HI4320 and its importance in biofilm formation (2009), Microbiology, 155, 1523-1535.
Organisms: Proteus mirabilis, Proteus mirabilis HI4320
Protein: gene pstA [Proteus mirabilis, Proteus mirabilis HI4320]
Natural substrates and products: the organism requires a functional phosphate import system for infection of hosts via the urinary tract, Pst negatively regulates biofilm formation and pathogenesis. The mutants show an altered proteome compared to the wild-type cells [Proteus mirabilis, Proteus mirabilis HI4320]
Localisation: cytoplasmic membrane (PstA contains 6 transmembrane helices) [Proteus mirabilis]
Variants: phosphate-specific transport mutants, DELTApst, show a defect in biofilm formation when grown in human urine, overview [Proteus mirabilis]
Cloning: pstA is organized in the pst operon [Proteus mirabilis]
Names used: PstA permease [Proteus mirabilis]

Wegmueller, S.; Svistoonoff, S.; Reinhardt, D.; Stuurman, J.; Amrhein, N.; Bucher, M. A transgenic dTph1 insertional mutagenesis system for forward genetics in mycorrhizal phosphate transport of Petunia (2008), Plant J., 54, 1115-1127.
Organisms: Petunia x hybrida
Protein: wild-type strain W115, and mutator line W138 containing an active endogenous dTph1 transposable element system
Source tissue: root (mycorrhizal roots)
Variants: effective symbiotic phosphate transport in mycorrhizal roots of Petunia is a hidden molecular phenotype, overview. Construction of transposon insertion mutants is established by crossing the transgenic reporter line with the mutator W138 line, from which the phosphate transporter downregulated mutant is identi?ed, which exhibits strongly reduced expression of mycorrhiza-inducible phosphate transporters in mycorrhizal roots
Cloning: expression of a mycorrhiza-inducible bifunctional reporter transgene and insertional mutagenesis in Petunia hybrida strain W115, bidirectionalization of a mycorrhizal phosphate transporter promoter StPT3 controlling the expression of two reporter genes encoding firefly luciferase and GUS allows visualization of mycorrhiza-specific phosphate transporter expression

Ruiz-Pavon, L.; Karlsson, P.M.; Carlsson, J.; Samyn, D.; Persson, B.; Persson, B.L.; Spetea, C. Functionally important amino acids in the Arabidopsis thylakoid phosphate transporter: homology modeling and site-directed mutagenesis (2010), Biochemistry, 49, 6430-6439.
Organisms: Arabidopsis thaliana
Substrates and products: ATP + H2O + phosphate/out -> ADP + phosphate + phosphate/in
Metals and ions: Na+ (25 mM)
KM: 0.0448 mM for phosphate (mutant S124A, pH 6.5, 25°C, in the presence of 25 mM NaCl, Vmax (adjusted to the protein expression levels): 47 nmol/mg of protein/h); 0.0462 mM for phosphate (mutant D382E, pH 6.5, 25°C, in the presence of 25 mM NaCl, Vmax (adjusted to the protein expression levels): 96 nmol/mg of protein/h); 0.0572 mM for phosphate (mutant D382A, pH 6.5, 25°C, in the presence of 25 mM NaCl, Vmax (adjusted to the protein expression levels): 156 nmol/mg of protein/h); 0.077 mM for phosphate (wild-type, pH 6.5, 25°C, in the presence of 25 mM NaCl); 0.103 mM for phosphate (mutant R228K, pH 6.5, 25°C, in the presence of 25 mM NaCl, Vmax (adjusted to the protein expression levels): 274 nmol/mg of protein/h); 0.109 mM for phosphate (mutant S124T, pH 6.5, 25°C, in the presence of 25 mM NaCl, Vmax (adjusted to the protein expression levels): 254 nmol/mg of protein/h); 0.161 mM for phosphate (mutant R120K, pH 6.5, 25°C, in the presence of 25 mM NaCl, Vmax (adjusted to the protein expression levels): 250 nmol/mg of protein/h); 0.214 mM for phosphate (mutant R201K, pH 6.5, 25°C, in the presence of 25 mM NaCl, Vmax (adjusted to the protein expression levels): 100.7 nmol/mg of protein/h); 0.27 mM for phosphate (mutant S124A, pH 6.5, 25°C, in the presence of various concentrations of NaCl, Vmax (adjusted to the protein expression levels): 62 nmol/mg of protein/h); 0.49 mM for phosphate (mutant D382A, pH 6.5, 25°C, in the presence of various concentrations of NaCl, Vmax (adjusted to the protein expression levels): 119 nmol/mg of protein/h); 0.73 mM for phosphate (mutant D382E, pH 6.5, 25°C, in the presence of various concentrations of NaCl, Vmax (adjusted to the protein expression levels): 132 nmol/mg of protein/h); 0.84 mM for phosphate (wild-type, pH 6.5, 25°C, in the presence of various concentrations of NaCl); 0.88 mM for phosphate (mutant S124T, pH 6.5, 25°C, in the presence of various concentrations of NaCl, Vmax (adjusted to the protein expression levels): 222 nmol/mg of protein/h); 1.48 mM for phosphate (mutant R120K, pH 6.5, 25°C, in the presence of various concentrations of NaCl, Vmax (adjusted to the protein expression levels): 125 nmol/mg of protein/h); 1.99 mM for phosphate (mutant R228K, pH 6.5, 25°C, in the presence of various concentrations of NaCl, Vmax (adjusted to the protein expression levels): 221 nmol/mg of protein/h); 2.29 mM for phosphate (mutant R201K, pH 6.5, 25°C, in the presence of various concentrations of NaCl, Vmax (adjusted to the protein expression levels): 126 nmol/mg of protein/h)
Localisation: thylakoid membrane
Variants: D228E (drastic increase in expression compared to wild-type, mutant shows no transport activity); D382A (Km: (phosphate) 0.057 mM (in the presence of 25 mM NaCl), 0.49 mM (in the presence of various concentrations of NaCl), Vmax (adjusted to the protein expression levels): 156 nmol/mg of protein/h, results indicate that Arg-228 may participate in interactions associated with protein conformational changes required for full transport activity); D382E (Km: (phosphate) 0.046 mM (in the presence of 25 mM NaCl), 0.73 mM (in the presence of various concentrations of NaCl), Vmax (adjusted to the protein expression levels): 96 nmol/mg of protein/h, drastic increase in expression compared to wild-type, results indicate that Arg-228 may participate in interactions associated with protein conformational changes required for full transport activity); D382N (mutant shows no transport activity); R120K (Km: (phosphate) 0.161 mM (in the presence of 25 mM NaCl), 1.48 mM (in the presence of various concentrations of NaCl), Vmax (adjusted to the protein expression levels): 250 nmol/mg of protein/h, results indicate that Arg-120 may be important for binding and translocation of the substrate); R201K (Km: (phosphate) 0.214 mM (in the presence of 25 mM NaCl), 2.29 mM (in the presence of various concentrations of NaCl), Vmax (adjusted to the protein expression levels): 100 nmol/mg of protein/h, results indicate that Arg-201 may be important for binding and translocation of the substrate); R228K (drastic increase in expression compared to wild-type, Km: (phosphate) 0.103 mM (in the presence of 25 mM NaCl), 1.99 mM (in the presence of various concentrations of NaCl), Vmax (adjusted to the protein expression levels): 274 nmol/mg of protein/h, drastic increase in expression compared to wild-type, results indicate that Arg-228 may participate in interactions associated with protein conformational changes required for full transport activity); S124A (Km: (phosphate) 0.0448 mM (in the presence of 25 mM NaCl), 0.27 mM (in the presence of various concentrations of NaCl), Vmax (adjusted to the protein expression levels): 47 nmol/mg of protein/h, results indicate that Ser-124 may function as a transient binding site for Na+ ions in close proximity to the periplasmic side); S124T (Km: (phosphate) 0.109 mM (in the presence of 25 mM NaCl), 0.88 mM (in the presence of various concentrations of NaCl), Vmax (adjusted to the protein expression levels): 254 nmol/mg of protein/h, results indicate that Ser-124 may function as a transient binding site for Na+ ions in close proximity to the periplasmic side)
Molecular weight: 56000 Da (SDS-PAGE)
pH range: 6.5 (assay at)
Temperature optimum: 25 °C (assay at)
Cloning: expressed in Escherichia coli
Names used: anion transporter 1; ANTR1; thylakoid phosphate transporter

Weinman, E.J.; Steplock, D.; Zhang, Y.; Biswas, R.; Bloch, R.J.; Shenolikar, S. Cooperativity between the phosphorylation of Thr95 and Ser77 of NHERF-1 in the hormonal regulation of renal phosphate transport (2010), J. Biol. Chem., 285, 25134-25138.
Organisms: Homo sapiens
Natural substrates and products: sodium-hydrogen exchanger regulatory factor-1 (NHERF-1) interacts with C-terminal end of sodium-dependent phosphate transporter 2a
Function: physiological function (phosphorylation of the sodium-hydrogen exchanger regulatory factor-1 (NHERF-1) plays a key role in the regulation of renal phosphate transport by parathyroid hormone and dopamine. The substitution of serine for aspartic acid (S77D) in the PDZ I domain of NHERF-1 decreases the binding affinity to Npt2a)
Localisation: apical plasma membrane
Names used: Npt2a; sodium-dependent phosphate transporter 2a

Iharada, M.; Miyaji, T.; Fujimoto, T.; Hiasa, M.; Anzai, N.; Omote, H.; Moriyama, Y. Type 1 sodium-dependent phosphate transporter (SLC17A1 Protein) is a Cl(-)-dependent urate exporter (2010), J. Biol. Chem., 285, 26107-26113.
Organisms: Mus musculus
Substrates and products: ATP + H2O + phosphate/out -> ADP + phosphate + phosphate/in
KM: 6.3 mM for phosphate (Vmax: 134 nmol/min/mg protein, pH 7, 27°C)
Function: physiological function (NPT1 is a polyspecific anion transporter. Proteoliposomes containing purified SLC17A1 transport various organic anions such as p-aminohippuric acid, acetylsalicylic acid and urate in an inside positive membrane potential (DELTA PSI-dependent manner))
Variants: R138A (mutant possesses Na+/phosphate cotransport activity comparable to that of the wild type protein, but the DELTA PSI-dependent anion transport is inactive)
pH optimum: 7 (assay at)
Temperature optimum: 27 °C (assay at)
Cloning: expressed using the baculoviruses expression system
Names used: NPT1; SLC17A1; type 1 sodium-dependent phosphate transporter (SLC17A1 protein)

Yadav, V.; Kumar, M.; Deep, D.K.; Kumar, H.; Sharma, R.; Tripathi, T.; Tuteja, N.; Saxena, A.K.; Johri, A.K. A phosphate transporter from the root endophytic fungus Piriformospora indica plays a role in phosphate transport to the host plant (2010), J. Biol. Chem., 285, 26532-26544.
Organisms: Serendipita indica
Protein: PIIN_08131 (A8N031)
Substrates and products: ATP + H2O + phosphate/out -> ADP + phosphate + phosphate/in
KM: 0.025 mM for phosphate (pH and temperature not specified in the publication, iPT belongs to the high affinity phosphate transporter family)
Function: malfunction (knockdown transformants of the gene are prepared using electroporation and RNAinterference. Knockdown transformants transport a significantly lower amount of phosphate to the host plant than wild-type. Higher amounts of phosphate are found in plants colonized with wild-type than that of non-colonized and plants colonized with knockdown PiPT)
Source tissue: hypha (localised to the external hyphae of Piriformospora indica colonized with maize plant root, which suggests that external hyphae are the initial site of phosphate uptake from the soil)
Molecular weight: 57700 Da (calculated from cDNA)
Cloning: expressed in Escherichia coli
Names used: phosphate transporter; PiPT

Lazard, M.; Blanquet, S.; Fisicaro, P.; Labarraque, G.; Plateau, P. Uptake of selenite by Saccharomyces cerevisiae involves the high- and low-affinity orthophosphate transporters (2011), J. Biol. Chem., 285, 32029-32037.
Organisms: Saccharomyces cerevisiae
Protein: PHO84 (P25297), PHO87 (P25360), PHO91 (P27514), PHO90 (P39535)
Substrates and products: ATP + H2O + phosphate/out -> ADP + phosphate + phosphate/in
Inhibitors (-): Selenite (competitively inhibits phosphate uptake; competitively inhibits phosphate uptake; competitively inhibits phosphate uptake; competitively inhibits phosphate uptake)
Ki: 4.6 mM for Selenite; 5.5 mM for Selenite (using triple mutant DELTApho87-DELTApho90-DELTApho91)
KM: 0.02 mM for phosphate (pH 6.0, 30°C, Vmax: 860 pmol of phosphate incorporated per min/OD650); 0.025 mM for phosphate (using triple mutant DELTApho87-DELTApho90-DELTApho91, pH 6.0, 30°C, Vmax: 2000 pmol of phosphate incorporated per min/OD650); 0.025 mM for phosphate (wild-type, pH 6.0, 30°C, Vmax: 440 pmol of phosphate incorporated per min/OD650)
Function: malfunction (a triple mutant consisting of deleted low-affinity transporters Pho87, Pho90 and Pho91 is slightly more sensitive to selenite than the wild-type strain. Single mutants do not show any difference to the wild-type stain); malfunction (a triple mutant consisting of deleted low-affinity transporters Pho87, Pho90 and Pho91 is slightly more sensitive to selenite than the wild-type strain. Single mutants do not show any difference to the wild-type strain); malfunction (selenite uptake is reduced in a DELTA pho84 mutant); physiological function (when cells are grown at low phosphate concentrations, the high-affinity phosphate transporter Pho84p is the major contributor to selenite uptake. Pho84p is very selective for phosphate as compared to selenite); physiological function (when phosphate is abundant, selenite is internalized through the low-affinity phosphate transporters (Pho87p, Pho90p, and Pho91p). Low-affinity transporters discriminate less efficiently between selenite and phosphate)
pH optimum: 6 (assay at)
Temperature optimum: 30 °C (assay at)
Names used: high-affinity phosphate transporter Pho84p; low-affinity phosphate transporter Pho87p; low-affinity phosphate transporter Pho90p; low-affinity phosphate transporter Pho91p

Miao, J.; Sun, J.; Liu, D.; Li, B.; Zhang, A.; Li, Z.; Tong, Y. Characterization of the promoter of phosphate transporter TaPHT1.2 differentially expressed in wheat varieties (2009), J. Genet. Genomics, 36, 455-466.
Organisms: Triticum sp.
Expression: up-regulated (1.3 kb promoter of TaPHT1.2 contains a number of phosphate-starvation responsive elements, including P1BS, WRKY-binding W-box, and helix-loop-helix-binding elements. Reporter gene expression analysis using this 1.3 kb promoter of TaPHT1.2 shows that the reporter gene is specifically induced by Pi-starvation and predominantly expressed in the roots)
Source tissue: root
Names used: TaPHT1.2

Cesselin, B.; Ali, D.; Gratadoux, J.J.; Gaudu, P.; Duwat, P.; Gruss, A.; El Karoui, M. Inactivation of the Lactococcus lactis high-affinity phosphate transporter confers oxygen and thiol resistance and alters metal homeostasis (2009), Microbiology, 155, 2274-2281.
Organisms: Lactococcus lactis
Function: physiological function (high-affinity phosphate uptake system encoded by pst genes is, in addition to its role in phosphate transport, involved in copper and zinc homeostasis)
Names used: high-affinity phosphate transporter

Preuss, C.P.; Huang, C.Y.; Gilliham, M.; Tyerman, S.D. Channel-like characteristics of the low-affinity barley phosphate transporter PHT1;6 when expressed in Xenopus oocytes (2010), Plant Physiol., 152, 1431-1441.
Organisms: Hordeum vulgare
Function: physiological function (using the Xenopus laevis expression system it is demonstrated that HvPHT1,6 is a proton-coupled phosphate transporter, though it has time-dependent activation at negative membrane potentials with linear concentration dependence similar to voltage-dependent ion channels, it also transports sulfate anions coupled to protons)
Localisation: plasma membrane
Cloning: expressed in Xenopus laevis oocytes
Names used: HvPHT1,6

Cowan, C.M.; Zhang, X.; James, A.W.; Mari Kim, T.; Sun, N.; Wu, B.; Ting, K.; Soo, C. NELL-1 increases pre-osteoblast mineralization using both phosphate transporter Pit1 and Pit2 (2012), Biochem. Biophys. Res. Commun., 422, 351-357.
Organisms: Mus musculus
Function: recombinant human NELL-1 and BMP-2 significantly increase phosphate transport and recombinant human NELL-1 regulates Pit transporters, detailed overview
Names used: phosphate transporter; Pit phosphate transporter; Pit1; Pit2

Ghillebert, R.; Swinnen, E.; De Snijder, P.; Smets, B.; Winderickx, J. Differential roles for the low-affinity phosphate transporters Pho87 and Pho90 in Saccharomyces cerevisiae (2011), Biochem. J., 434, 243-251.
Organisms: Saccharomyces cerevisiae, Saccharomyces cerevisiae BY4741
Natural substrates and products: Spl2 interacts with the N-terminal SPX domain of Pho87 and Pho90 [Saccharomyces cerevisiae, Saccharomyces cerevisiae BY4741]
Function: malfunction (the pho84DELTA strain is unable to rapidly reverse phosphate-starvation responses. Deletion of END3, encoding an essential component for endocytosis, which prevents the internalization of Pho87 and, as a consequence, leads to the stabilization of this phosphate transporter at the plasma membrane under phosphate-starving conditions, endocytosis of Pho90 is only prevented in the mutant strain lacking End3 and not in the strains lacking Pho4 or Spl2) [Saccharomyces cerevisiae]; metabolism (upon phosphate starvation, these low-affinity phosphate transporters, e.g. Pho87 and Pho90, are endocytosed and targeted to the vacuole. For Pho87, this process strictly depends on SPL2, another Pho4-dependent gene that encodes a protein known to interact with the N-terminal SPX domain of the transporter) [Saccharomyces cerevisiae]; the SPX domain is essential for vacuolar targeting of Pho87 and Pho90 in response to glucose starvation and rapamycin treatment [Saccharomyces cerevisiae]; physiological function (Pho87 and Pho90 are low-affinity phosphate transporters having differential roles. They represent non-redundant phosphate transporters, which are tuned by the integration of multiple nutrient signalling mechanisms in order to adjust phosphate-transport capacity to the general nutritional status of the environment. Pho90 is the most important phosphate transporter under high phosphate conditions in the absence of a high-affinity phosphate-transport system. Pho84 is the major phosphate transporter in Saccharomyces cerevisiae involved in rapid phosphate signalling) [Saccharomyces cerevisiae]
Expression: transcription of PHO87 and PHO90, encoding the low-affinity H+/phosphate transport system, is independent of phosphate status [Saccharomyces cerevisiae]; up-regulated (PHO84, encoding the high-affinity H+/phosphate symporter, expression is activated by the Pho4 transcription factor in phosphate-starved cells as part of the PHO signalling pathway) [Saccharomyces cerevisiae]
Localisation: in yeast, several plasma membrane nutrient transporters are inactivated and targeted to the vacuole in response to changes in the availability of nutrients [Saccharomyces cerevisiae]; plasma membrane [Saccharomyces cerevisiae]; vacuole (upon phosphate starvation, these low-affinity phosphate transporters, e.g. Pho87 and Pho90, are endocytosed and targeted to the vacuole. For Pho87, this process strictly depends on SPL2, another Pho4-dependent gene that encodes a protein known to interact with the N-terminal SPX domain of the transporter. In contrast, the vacuolar targeting of Pho90 upon phosphate starvation is independent of both Pho4 and Spl2, although it still requires its SPX domain. Both Pho87 and Pho90 are also targeted to the vacuole upon carbon-source starvation or upon treatment with rapamycin, which mimics nitrogen starvation, responses are independent of PHO pathway signalling requiring only the transporter N-terminal SPX domain. Spl2 mediates phosphate-starvation-induced vacuolar targeting of Pho87, but not of Pho90) [Saccharomyces cerevisiae]
pH optimum: 6 (assay at) [Saccharomyces cerevisiae]
Temperature optimum: 30 °C (assay at) [Saccharomyces cerevisiae]
Names used: high-affinity phosphate transporter [Saccharomyces cerevisiae]; low-affinity phosphate transporter [Saccharomyces cerevisiae]; Pho84 [Saccharomyces cerevisiae]; Pho87 [Saccharomyces cerevisiae]; Pho90 [Saccharomyces cerevisiae]; phosphate transporter [Saccharomyces cerevisiae]

Byskov, K.; Jensen, N.; Kongsfelt, I.; Wielsoe, M.; Pedersen, L.; Haldrup, C.; Pedersen, L. Regulation of cell proliferation and cell density by the inorganic phosphate transporter PiT1 (2012), Cell Div., 7, 7.
Organisms: Homo sapiens, Mus musculus
Protein: SLC20A1 (Q8WUM9) [Homo sapiens]; Slc20a1 (Q61609) [Mus musculus]
Function: malfunction (downregulation of PiT1 severely impairs the proliferation of two transformed human cells lines, HepG2 and HeLa, and the tumorigenicity of HeLa cells in nude mice. An increased PiT1 expression can indeed make NIH3T3 cells more sensitive to transformation. Phenotypes of MC3T3-E1 cells overexpressing hPiT1 or hPiT2, overview) [Homo sapiens]; malfunction (PiT1 knock-out mice do not survive past E12.5 and from E10.5, the embryos are growth-retarded and show reduced proliferation of liver cells. Isolated mouse embryonic fibroblasts MC3T3-E1 with knocked out as well as reduced PiT1 expression levels also exhibit impaired proliferation) [Mus musculus]; physiological function (a certain level of PiT1 is important for proliferation, role of PiT1 in regulation of cell proliferation, overview) [Homo sapiens, Mus musculus]
Source tissue: HeLa cell [Homo sapiens]; Hep-G2 cell [Homo sapiens]; MC3T3-E1 cell (endogenous PiT1 mRNA level is decreased in dense MC3T3-E1 cell cultures) [Mus musculus]; NIH-3T3 cell [Mus musculus]
Variants: downregulation of PiT1 in two transformed human cells lines, HepG2 and HeLa, phenotypes, overview. Overexpression of hPiT1 or hPiT2 in MC3T3-E1 cells, phgenotypes, overview. Transduction study analyzing the presence of functional hPiT1, hPiT2, and mPiT2 on the cell surface of MC3T3-E1-LXSN, -LPiT1SN, -LPiT2SN, NIH3T3-LXSN, and -LPiT1SN cells [Homo sapiens]; generation of PiT1 knock-out mice and isolated mouse embryonic fibroblasts with PiT1 knockout [Mus musculus]
Names used: inorganic phosphate transporter [Homo sapiens, Mus musculus]; Pit1 [Homo sapiens, Mus musculus]; Pit2 [Mus musculus]; SLC20A1 [Homo sapiens, Mus musculus]; type III Pi transporter [Homo sapiens, Mus musculus]

Nussaume, L.; Kanno, S.; Javot, H.; Marin, E.; Pochon, N.; Ayadi, A.; Nakanishi, T.M.; Thibaud, M.C. Phosphate import in plants: focus on the PHT1 transporters (2011), Front. Plant Sci., 2, 83.
Organisms: Arabidopsis thaliana, Diversispora versiformis, Hordeum vulgare, Medicago truncatula, Neurospora crassa, Oryza sativa, Solanum tuberosum, Saccharomyces cerevisiae, Solanum lycopersicum
Protein: gene pho84 [Saccharomyces cerevisiae]; Lycopersicon esculentum [Solanum lycopersicum]
Natural substrates and products: ATP + H2O + phosphate/out -> ADP + phosphate + phosphate/in [Saccharomyces cerevisiae, Neurospora crassa, Hordeum vulgare, Solanum tuberosum, Arabidopsis thaliana, Solanum lycopersicum, Oryza sativa, Medicago truncatula, Diversispora versiformis]; co-existence of a high and a low affinity system [Saccharomyces cerevisiae, Neurospora crassa, Hordeum vulgare, Solanum tuberosum, Arabidopsis thaliana, Solanum lycopersicum, Oryza sativa, Medicago truncatula, Diversispora versiformis]
KM: phosphate uptake kinetics in planta using radioactive phosphate isotopes [Arabidopsis thaliana]; 0.0031 mM for phosphate/out (pH and temperature not specified in the publication) [Arabidopsis thaliana]; 0.0091 mM for phosphate/out (isozyme HvPHT1;1, pH and temperature not specified in the publication) [Hordeum vulgare]; 0.023 mM for phosphate/out (isozyme OsPT8, pH and temperature not specified in the publication) [Solanum lycopersicum, Oryza sativa]; 0.097 mM for phosphate/out (isozyme OsPT6, pH and temperature not specified in the publication) [Solanum lycopersicum, Oryza sativa]; 0.13-0.28 mM for phosphate/out (pH and temperature not specified in the publication) [Solanum tuberosum]; 0.192 mM for phosphate/out (pH and temperature not specified in the publication) [Medicago truncatula]; 0.385 mM for phosphate/out (isozyme HvPHT1;6, pH and temperature not specified in the publication) [Hordeum vulgare]
Function: evolution (the enzyme belongs to the PHT1 transporters family) [Saccharomyces cerevisiae, Neurospora crassa, Diversispora versiformis]; evolution (the enzyme belongs to the PHT1 transporters family, comparison of plant PHT1 multigenic families, overview) [Hordeum vulgare, Solanum tuberosum, Arabidopsis thaliana, Solanum lycopersicum, Oryza sativa, Medicago truncatula]; malfunction (a phosphorylation-mimicking mutagenesis of PHT1;1 at Ser514 results in its accumulation in the endoplasmic reticulum) [Arabidopsis thaliana]; transcriptional regulaiton of the PHT1 transporters, variation of phosphate concentration in the medium promotes a rapid modulation of PHT1 transcripts, overview [Arabidopsis thaliana]
Localisation: provide additional negative charges in the vicinity of the putative ER export site (D/E-X-D/E), thereby altering the recognition of this motif and resulting in the accumulation of PHT1;1 in the endoplasmic reticulum [Arabidopsis thaliana]; plasma membrane (PHT1 transporters show a topology with 12 membrane-spanning domains, which are separated into two groups of six domains by a charged hydrophilic loop. Both C- and N-termini are expected to be oriented inside the cell, with the protein inserted in the plasma membrane) [Saccharomyces cerevisiae, Neurospora crassa, Hordeum vulgare, Solanum tuberosum, Arabidopsis thaliana, Solanum lycopersicum, Oryza sativa, Medicago truncatula, Diversispora versiformis]
Source tissue: anther [Arabidopsis thaliana]; axillary bud [Arabidopsis thaliana]; flower [Arabidopsis thaliana]; flower bud [Arabidopsis thaliana]; lateral root [Arabidopsis thaliana]; leaf [Arabidopsis thaliana]; expression patterns of the nine PHT1 transporters from Arabidopsis thaliana, overview [Arabidopsis thaliana]; pollen [Arabidopsis thaliana]; root (AtPHT1;1, AtPHT1;2, and AtPHT1;4 in the root epidermis and root hairs, alsoin the tip) [Arabidopsis thaliana]; root (MtPHT1 in the root epidermis and root hairs) [Medicago truncatula]; root (revealed the presence of LePT1 transcript in the root cap and in the external layers of the root) [Solanum lycopersicum]; root (StPT2 mainly in the root epidermis and root hairs) [Solanum tuberosum]; silique [Arabidopsis thaliana]
Post-translational modification: phosphoprotein (phosphory lation events occur at the C-end of PHT1 proteins when phosphate is abundant in the environment. Phosphorylation of other Arabidopsis thaliana members of the family, PHT1;4, PHT1;5; PHT1;7, and PHT1;9, at the C-end of the protein) [Arabidopsis thaliana]
Variants: pht1;1-3 mutation in Arabidopsis [Hordeum vulgare, Solanum tuberosum, Solanum lycopersicum, Oryza sativa, Medicago truncatula]; pht1;1-3 mutation in Arabidopsis thaliana [Arabidopsis thaliana]
Subunits: x * 58000, about, sequence calculation [Arabidopsis thaliana]; PHT1 transporters show a topology with 12 membrane-spanning domains, which are separated into two groups of six domains by a charged hydrophilic loop [Saccharomyces cerevisiae, Neurospora crassa, Hordeum vulgare, Solanum tuberosum, Arabidopsis thaliana, Solanum lycopersicum, Oryza sativa, Medicago truncatula, Diversispora versiformis]
Molecular weight: 58000 Da (x * 58000, about, sequence calculation) [Arabidopsis thaliana]
Names used: AtPHT1;1 [Arabidopsis thaliana]; AtPHT1;2 [Arabidopsis thaliana]; AtPHT1;4 [Arabidopsis thaliana]; AtPT1 [Arabidopsis thaliana]; HvPHT1;1 [Hordeum vulgare]; HvPHT1;6 [Hordeum vulgare]; LePT1 [Solanum lycopersicum]; mTPT1 [Medicago truncatula]; OsPT6 [Oryza sativa]; OsPT8 [Oryza sativa]; Pho84 [Saccharomyces cerevisiae]; PHT1 transporter [Saccharomyces cerevisiae, Neurospora crassa, Hordeum vulgare, Solanum tuberosum, Arabidopsis thaliana, Solanum lycopersicum, Oryza sativa, Medicago truncatula, Diversispora versiformis]; StPT2 [Solanum tuberosum]

Wang, G.Y.; Shi, J.L.; Ng, G.; Battle, S.L.; Zhang, C.; Lu, H. Circadian clock-regulated phosphate transporter PHT4;1 plays an important role in Arabidopsis defense (2011), Mol. Plant, 4, 516-526.
Organisms: Arabidopsis thaliana, Arabidopsis thaliana Col-0
Protein: gene pht4;1 [Arabidopsis thaliana, Arabidopsis thaliana Col-0]
Function: malfunction (the Arabidopsis accelerated cell death 6-1, acd6-1, mutant shows constitutive defense, cell death, and extreme dwarf phenotype due to a T-DNA disruption in the PHT4;1 gene. The mutant is more susceptible compared to the wild-type to virulent Pseudomonas syringae strains but not to several avirulent strains) [Arabidopsis thaliana]; metabolism (PHT4;1 acts upstream of the SA pathway. PHT4;1 contributes to SID2-dependent and -independent pathways) [Arabidopsis thaliana]; PHT4;1 expression is Rregulated by light and the circadian clock, overview. PHT4;1-1 exhibits a similar diurnal expression pattern, with peaks in the daytime and troughs in the nighttime. Treatment with a salicylic acid agonist induce a similar level of resistance against pathogens in wild-type and mutant PHT4;1 [Arabidopsis thaliana]; physiological function (the phosphate transporter PHT4;1 is critical for basal defense and also implicate a potential role of the circadian clock in regulating innate immunity of Arabidopsis thaliana) [Arabidopsis thaliana]
Source tissue: leaf [Arabidopsis thaliana]
Names used: PHOSPHATE TRANSPORTER 4;1 [Arabidopsis thaliana]; PHT4;1 [Arabidopsis thaliana]